Candidate Homo sapiens genes, from OCR of the figure and alias matching: CTNNB1, TRAF6, SMAD2, SMAD3, ZEB1, HGF, EGF

Caption: Schematic drawing presents the detailed signaling pathways of breast carcinogenesis. The exposure to hepatotoxic agents triggers gene mutation via signaling pathways including Raf-MEK-ERK pathway, PI3-kinase/Akt, protein kinase C/NF-κB, Src, and Wnt/β-catenin pathways.
Paper: The Molecular Mechanism of Epithelial–Mesenchymal Transition for Breast Carcinogenesis. Chia-Jung Li, et al. Biomolecules. 2019 Sep;9(9):476. PMC6770718, F1
Pathway figure: Schematic drawing presents the detailed signaling pathways of breast carcinogenesis
